EC 4.5.1.3: dichloromethane dehalogenase (BRENDA)
Reaction: Dichloromethane + H2O = formaldehyde + 2 chloride
Class: Lyases > Carbon-halide lyases > Carbon-halide lyases (only sub-subclass identified to date)
Synonyms: DCM dehalogenase, DcmA, dcmAa, DehalA, dehalogenase, dichloromethane, dichloromethane chloride-lyase, dichloromethane dehalogenase
KEGG pathways: Chloroalkane and chloroalkene degradation; Microbial metabolism in diverse environments

Kohler-Staub, D.; Leisinger, T. Dichloromethane dehalogenase of Hyphomicrobium sp. strain DM2 (1985), J. Bacteriol., 162, 676-681.
Organisms: Hyphomicrobium sp.
Natural substrates and products: dichloromethane + H2O -> formaldehyde + Cl-
Substrates and products: 1,2-dichloroethane + H2O -> ? + Cl-; CH2BrCl + H2O -> formaldehyde + Br- + Cl-; dibromomethane + H2O -> formaldehyde + Br-; diiodomethane + H2O -> formaldehyde + I-
Activators (+): glutathione (required); glutathione (Km: 0.32 mM); glutathione (sulfhydryl compounds such as 2-mercaptoethanol, DTT or cysteine cannot substitute for reduced glutathione)
Inhibitors (-): (Z)-1,2-Dichloroethylene; 1,1,2-trichloroethane (weak); 1,1-Dichloroethane; 1,2-Dichloroethane; 1,3-Dichloropropane; 1,4-Dichlorobutane; 1-Chlorobutane; 1-Chloropentane; 1-Chloropropane; 2,2-Dichloroethyl methyl ether; 2-Chloroethyl methyl ether; chlorobenzene; Dichloroacetic acid; Methyl dichloroacetate
KM: 0.005 mM for Diiodomethane (30°C, pH 8); 0.013 mM for Dibromomethane (30°C, pH 8); 0.015 mM for CH2BrCl (30°C, pH 8); 0.03 mM for Dichloromethane (30°C, pH 8)
Subunits: hexamer (alpha6, 6 * 33000, SDS-PAGE)
Molecular weight: 33000 Da (alpha6, 6 * 33000, SDS-PAGE); 195000 Da (gel filtration)
pH optimum: 8.5
Temperature optimum: 30 °C (assay at)
Purification: strain DM2

Leisinger, T.; Kohler-Staub, D. Dichloromethane dehalogenase from Hyphomicobium DM2 (1990), Methods Enzymol., 188, 355-361.
Organisms: Hyphomicrobium sp.
Natural substrates and products: dichloromethane + H2O -> formaldehyde + Cl-
Substrates and products: CH2BrCl + H2O -> formaldehyde + Br- + Cl-; dibromomethane + H2O -> formaldehyde + Br-; diiodomethane + H2O -> formaldehyde + I-
Activators (+): glutathione (required); glutathione (Km: 0.32 mM); glutathione (sulfhydryl compounds such as 2-mercaptoethanol, DTT or cysteine cannot substitute for reduced glutathione)
Inhibitors (-): 1,2-Dichloroethane; 1-Chloropropane
KM: 0.003 mM for Diiodomethane (30°C, pH 8.2); 0.013 mM for Dibromomethane (30°C, pH 8.2); 0.015 mM for CH2BrCl (30°C, pH 8.2); 0.03 mM for Dichloromethane (30°C, pH 8.2)
Specific activity: 1.041 µmol/min/mg (hydroxylapatite eluate)
Subunits: hexamer (alpha6, 6 * 33000, SDS-PAGE)
Molecular weight: 33000 Da (alpha6, 6 * 33000, SDS-PAGE); 195000 Da (gel filtration)
pH optimum: 8.5
Temperature optimum: 30 °C (assay at)
Thermal stability: 22 °C (6 days, 50% loss of activity)
Storage: -20°C, protein concentration 4 mg/ml, 100 mM potassium phosphate, pH 7.5, 2.5 mM DTT, 0.1 mM EDTA, 25% v/v glycerol, stable for 6 months
Purification: strain DM2

Scholtz, R.; Wackett, L.P.; Egli, C.; Cook, A.M.; Leisinger, T. Dichloromethane dehalogenase with improved catalytic activity isolated from a fast-growing dichloromethane-utilizing bacterium (1988), J. Bacteriol., 170, 5698-5704.
Organisms: Hyphomicrobium sp., Methylophilus sp., Methylophilus sp. DM11, Methylorubrum extorquens
Protein: dcmA (P43387) [Methylophilus sp., Methylophilus sp. DM11]; dcmA (P21161) [Methylorubrum extorquens]
Natural substrates and products: dichloromethane + H2O -> formaldehyde + Cl- [Hyphomicrobium sp., Methylorubrum extorquens, Methylophilus sp., Methylophilus sp. DM11]
Activators (+): glutathione (required) [Hyphomicrobium sp., Methylorubrum extorquens, Methylophilus sp.]; glutathione (Km: 0.32 mM) [Hyphomicrobium sp.]; glutathione (KM: 0.062 mM) [Methylorubrum extorquens]; glutathione (KM: 0.083 mM) [Methylophilus sp.]
KM: 0.02 mM for Dichloromethane (30°C, pH 8) [Methylorubrum extorquens]; 0.03 mM for Dichloromethane (30°C, pH 8) [Hyphomicrobium sp.]; 0.051 mM for Dichloromethane (30°C, pH 8) [Methylophilus sp.]
kcat: 0.55 s-1 for Dichloromethane (30°C, pH 8) [Hyphomicrobium sp.]; 0.87 s-1 for Dichloromethane (30°C, pH 8.2) [Methylorubrum extorquens]; 3.28 s-1 for Dichloromethane (30°C, pH 8.2) [Methylophilus sp.]
Subunits: x * 35000, SDS-PAGE [Methylorubrum extorquens]; x * 34000, SDS-PAGE [Methylophilus sp.]; x * 33000, SDS-PAGE [Hyphomicrobium sp.]
Molecular weight: 33000 Da (x * 33000, SDS-PAGE) [Hyphomicrobium sp.]; 34000 Da (x * 34000, SDS-PAGE) [Methylophilus sp.]; 35000 Da (x * 35000, SDS-PAGE) [Methylorubrum extorquens]
Purification: strain DM11 [Methylophilus sp.]

Blocki, F.A.; Logan, M.S.P.; Baoli, C.; Wackett, L.P. Reaction of rat liver glutathione S-trnasferase and bacterial dichloromethane dehalogenase with dihalomethanes (1994), J. Biol. Chem., 269, 8826-8830.
Organisms: Methylophilus sp., Methylophilus sp. DM11
Protein: dcmA (P43387) [Methylophilus sp., Methylophilus sp. DM11]
Reaction and mechanism: dichloromethane + H2O = formaldehyde + 2 chloride (nucleophilic attack of glutathione on CH2Cl2 to produce a halomethylthioether intermediate) [Methylophilus sp.]
Natural substrates and products: dichloromethane + H2O -> formaldehyde + Cl- [Methylophilus sp., Methylophilus sp. DM11]
Activators (+): glutathione (required) [Methylophilus sp.]
Purification: strain DM11 [Methylophilus sp.]

Kayser, M.F.; Vuilleumier, S. Dehalogenation of dichloromethane by dichloromethane dehalogenase/glutathione S-transferase leads to formation of DNA adducts (2001), J. Bacteriol., 183, 5209-5212.
Organisms: Methylophilus sp., Methylophilus sp. DM11, Methylorubrum extorquens
Protein: dcmA (P43387) [Methylophilus sp., Methylophilus sp. DM11]; dcmA (P21161) [Methylorubrum extorquens]
Activators (+): glutathione [Methylorubrum extorquens, Methylophilus sp.]
Cloning: overexpression in Escherichia coli [Methylophilus sp.]

Gisi, D.; Willi, L.; Traber, H.; Leisinger, T.; Vuilleumier, S. Effects of bacterial host and dichloromethane dehalogenase on the competitiveness of methylotrophic bacteria growing with dichloromethane (1998), Appl. Environ. Microbiol., 64, 1194-1202.
Organisms: Methylophilus sp., Methylophilus sp. DM11, Methylorubrum extorquens
Protein: dcmA (P43387) [Methylophilus sp., Methylophilus sp. DM11]; dcmA (P21161) [Methylorubrum extorquens]
Natural substrates and products: dichloromethane + H2O -> formaldehyde + Cl- [Methylorubrum extorquens, Methylophilus sp., Methylophilus sp. DM11]
KM: 0.009 mM for Dichloromethane [Methylorubrum extorquens]; 0.059 mM for Dichloromethane [Methylophilus sp.]
kcat: 0.6 s-1 for Dichloromethane [Methylorubrum extorquens]; 3.3 s-1 for Dichloromethane [Methylophilus sp.]
Cloning: expression in Escherichia coli [Methylorubrum extorquens]

Vuilleumier, S.; Gisi, D.; Stumpp, M.T.; Leisinger, T. Bacterial dichloromethane dehalogenases: a particular brand of glutathione S-transferases (2000), Clin. Chem. Enzymol. Commun., 8, 367-377.
Organisms: Methylophilus sp., Methylophilus sp. DM11, Methylorubrum extorquens
Protein: dcmA (P43387) [Methylophilus sp., Methylophilus sp. DM11]; dcmA (P21161) [Methylorubrum extorquens]

Vuilleumier, S.; Sorribas, H.; Leisinger, T. Identification of a novel determinant of glutathione affinity in dichloromethane dehalogenases/glutathione S-transferases (1997), Biochem. Biophys. Res. Commun., 238, 452-456.
Organisms: Hyphomicrobium sp., Methylophilus sp., Methylophilus sp. DM11, Methylorubrum extorquens
Protein: dcmA (P43387) [Methylophilus sp., Methylophilus sp. DM11]; dcmA (P21161) [Methylorubrum extorquens]
Natural substrates and products: dichloromethane + H2O -> formaldehyde + Cl- [Hyphomicrobium sp., Methylorubrum extorquens, Methylophilus sp., Methylophilus sp. DM11]
Activators (+): glutathione (KM: 0.066 for wild-type, KM: 0.091 for V18T, KM: 0.112 for V18A and KM: 0.456 for V18I) [Methylophilus sp.]; glutathione (KM: 0.174) [Hyphomicrobium sp.]; glutathione (KM: 0.403) [Methylorubrum extorquens]
KM: 0.009 mM for Dichloromethane (pH 8) [Methylorubrum extorquens]; 0.011 mM for Dichloromethane (pH 8) [Hyphomicrobium sp.]; 0.04 mM for Dichloromethane (pH 8.5, V18I) [Methylophilus sp.]; 0.041 mM for Dichloromethane (pH 8.5, V18A) [Methylophilus sp.]; 0.059 mM for Dichloromethane (pH 8.5, wild-type) [Methylophilus sp.]; 0.06 mM for Dichloromethane (pH 8.5, V18T) [Methylophilus sp.]
kcat: 0.6 s-1 for Dichloromethane (pH 8) [Hyphomicrobium sp., Methylorubrum extorquens]; 1.8 s-1 for Dichloromethane (pH 8.5, V18I) [Methylophilus sp.]; 2.2 s-1 for Dichloromethane (pH 8.5, V18T and V18A) [Methylophilus sp.]; 3.3 s-1 for Dichloromethane (pH 8.5, wild-type) [Methylophilus sp.]
Variants: V18A (lower affinity for GSH and slower turnover of dichlormethane than wild-type) [Methylophilus sp.]; V18I (lower affinity for GSH and slower turnover of dichlormethane than wild-type) [Methylophilus sp.]; V18T (lower affinity for GSH and slower turnover of dichlormethane than wild-type) [Methylophilus sp.]
Purification: strain DM11 [Methylophilus sp.]; strain DM2 [Hyphomicrobium sp.]; strain DM4 [Methylorubrum extorquens]

Vuilleumier, S.; Leisinger, T. Protein engineering studies of dichloromethane dehalogenase/glutathione S-transferase from Methylophilus sp. strain DM11. Ser12 but not Tyr6 is required for enzyme activity (1996), Eur. J. Biochem., 239, 410-417.
Organisms: Methylophilus sp., Methylophilus sp. DM11
Protein: dcmA (P43387) [Methylophilus sp., Methylophilus sp. DM11]
Natural substrates and products: dichloromethane + H2O -> formaldehyde + Cl- [Methylophilus sp., Methylophilus sp. DM11]
Substrates and products: dibromomethane + H2O -> formaldehyde + Br- [Methylophilus sp., Methylophilus sp. DM11]
Activators (+): glutathione [Methylophilus sp.]
KM: 0.0005 mM for Dibromomethane (30°C, pH 8.5, Y6A) [Methylophilus sp.]; 0.001 mM for Dibromomethane (30°C, pH 8.5, H8F) [Methylophilus sp.]; 0.0029 mM for Dibromomethane (30°C, pH 8.5, Y6F) [Methylophilus sp.]; 0.0032 mM for Dibromomethane (30°C, pH 8.5, H8Y) [Methylophilus sp.]; 0.0035 mM for Dibromomethane (30°C, pH 8.5, wild-type) [Methylophilus sp.]; 0.032 mM for Dichloromethane (30°C, pH 8.5, Y6F) [Methylophilus sp.]; 0.034 mM for Dichloromethane (30°C, pH 8.5, Y6A) [Methylophilus sp.]; 0.049 mM for Dichloromethane (30°C, pH 8.5, H8F) [Methylophilus sp.]; 0.055 mM for Dichloromethane (30°C, pH 8.5, H8Y) [Methylophilus sp.]; 0.059 mM for Dichloromethane (30°C, pH 8.5, wild-type) [Methylophilus sp.]
kcat: 2.3 s-1 for Dichloromethane (30°C, pH 8.5, Y6A) [Methylophilus sp.]; 2.6 s-1 for Dichloromethane (30°C, pH 8.5, Y6F) [Methylophilus sp.]; 3 s-1 for Dichloromethane (30°C, pH 8.5, H8Y) [Methylophilus sp.]; 3 s-1 for Dibromomethane (30°C, pH 8.5, H8Y) [Methylophilus sp.]; 3.3 s-1 for Dichloromethane (30°C, pH 8.5, wild-type) [Methylophilus sp.]; 3.4 s-1 for Dibromomethane (30°C, pH 8.5, H8F) [Methylophilus sp.]; 3.6 s-1 for Dichloromethane (30°C, pH 8.5, H8F) [Methylophilus sp.]; 4.4 s-1 for Dibromomethane (30°C, pH 8.5, Y6A) [Methylophilus sp.]; 5.5 s-1 for Dibromomethane (30°C, pH 8.5, wild-type) [Methylophilus sp.]; 5.6 s-1 for Dibromomethane (30°C, pH 8.5, Y6F) [Methylophilus sp.]
Variants: H8F (little effect on the activity, but slower turnover of dibromomethane than wild-type) [Methylophilus sp.]; H8L (little effect on the activity, but slower turnover of dibromomethane than wild-type) [Methylophilus sp.]; H8Y (little effect on the activity, but slower turnover of dibromomethane than wild-type) [Methylophilus sp.]; S12A (drastically reduced activity) [Methylophilus sp.]; S12T (drastically reduced activity) [Methylophilus sp.]; Y6A (little effect on the activity) [Methylophilus sp.]; Y6F (little effect on the activity) [Methylophilus sp.]
Purification: strain DM11 [Methylophilus sp.]

Cai, B.; Vuilleumier, S.; Wackett, L.P. Purification and characterization of the mutant enzyme W117Y of the dichloromethane dehalogenase from Methylophilus sp. strain DM11 (1998), Ann. N. Y. Acad. Sci., 864, 210-213.
Organisms: Methylophilus sp., Methylophilus sp. DM11
Protein: dcmA (P43387) [Methylophilus sp., Methylophilus sp. DM11]
Natural substrates and products: dichloromethane + H2O -> formaldehyde + Cl- [Methylophilus sp., Methylophilus sp. DM11]
Substrates and products: CH2BrCl + H2O -> formaldehyde + Br- + Cl- [Methylophilus sp., Methylophilus sp. DM11]; CH2ClI + H2O -> formaldehyde + Cl- + I- [Methylophilus sp., Methylophilus sp. DM11]; dibromomethane + H2O -> formaldehyde + Br- [Methylophilus sp., Methylophilus sp. DM11]; diiodomethane + H2O -> formaldehyde + I- [Methylophilus sp., Methylophilus sp. DM11]
Activators (+): glutathione [Methylophilus sp.]
KM: 0.007 mM for CH2BrCl (pH 8.2, wild-type) [Methylophilus sp.]; 0.009 mM for CH2ClI (pH 8.2, wild-type) [Methylophilus sp.]; 0.02 mM for Dibromomethane (pH 8.2, wild-type) [Methylophilus sp.]; 0.055 mM for Diiodomethane (pH 8.2, wild-type) [Methylophilus sp.]; 0.067 mM for Dichloromethane (pH 8.2, wild-type) [Methylophilus sp.]; 0.18 mM for CH2ClI (pH 8.2, W117Y) [Methylophilus sp.]; 0.338 mM for Dibromomethane (pH 8.2, W117Y) [Methylophilus sp.]; 0.4 mM for Dichloromethane (pH 8.2, W117Y) [Methylophilus sp.]; 0.43 mM for CH2BrCl (pH 8.2, W117Y) [Methylophilus sp.]; 0.521 mM for Diiodomethane (pH 8.2, W117Y) [Methylophilus sp.]
Specific activity: 0.112 µmol/min/mg (W117Y with dichloromethane as substrate) [Methylophilus sp.]; 0.436 µmol/min/mg (W117Y with diiodomomethane as substrate) [Methylophilus sp.]; 0.804 µmol/min/mg (W117Y with CH2ClI as substrate) [Methylophilus sp.]; 0.914 µmol/min/mg (W117Y with CH2BrCl as substrate) [Methylophilus sp.]; 0.98 µmol/min/mg (W117Y with dibromomethane as substrate) [Methylophilus sp.]; 3.336 µmol/min/mg (wild-type with CH2BrCl as substrate) [Methylophilus sp.]; 3.618 µmol/min/mg (wild-type with CH2ClI as substrate) [Methylophilus sp.]; 4.668 µmol/min/mg (wild-type with dichloromethane as substrate) [Methylophilus sp.]; 4.728 µmol/min/mg (wild-type with diiodomomethane as substrate) [Methylophilus sp.]; 7.398 µmol/min/mg (wild-type with dibromomethane as substrate) [Methylophilus sp.]
Variants: W117Y (higher KM and lower specific activity for all tested substrates, better heat stability than wild-type) [Methylophilus sp.]
Thermal stability: 45 °C (after 5 min remains 38% activity of wild-type enzyme and 54% activity of W117Y) [Methylophilus sp.]
Purification: strain DM11 [Methylophilus sp.]

Stourman, N.V.; Rose, J.H.; Vuilleumier, S.; Armstrong, R.N. Catalytic mechanism of dichloromethane dehalogenase from Methylophilus sp. strain DM11 (2003), Biochemistry, 42, 11048-11056.
Organisms: Methylophilus sp., Methylophilus sp. DM11
Protein: dcmA (P43387) [Methylophilus sp., Methylophilus sp. DM11]
Natural substrates and products: dichloromethane + H2O -> formaldehyde + Cl- [Methylophilus sp., Methylophilus sp. DM11]
Substrates and products: bromoethane + H2O -> ethanal + Br- [Methylophilus sp.]; bromomethane + H2O -> formaldehyde + Br- [Methylophilus sp.]; CH2BrCl + H2O -> formaldehyde + Br- + Cl- [Methylophilus sp., Methylophilus sp. DM11]; CH2ClF + H2O -> formaldehyde + Cl- + F- [Methylophilus sp., Methylophilus sp. DM11]; CH2ClI + H2O -> formaldehyde + Cl- + I- [Methylophilus sp.]; chloroethane + H2O -> ethanal + Cl- [Methylophilus sp.]; dibromomethane + H2O -> formaldehyde + Br- [Methylophilus sp., Methylophilus sp. DM11]; diiodomethane + H2O -> formaldehyde + I- [Methylophilus sp., Methylophilus sp. DM11]; iodoethane + H2O -> ethanal + I- [Methylophilus sp.]
Activators (+): glutathione [Methylophilus sp.]
KM: 0.00162 mM for CH2BrCl (25°C, pH 8) [Methylophilus sp.]; 0.0017 mM for Diiodomethane (25°C, pH 8) [Methylophilus sp.]; 0.002 mM for CH2ClI (25°C, pH 8) [Methylophilus sp.]; 0.0031 mM for Dibromomethane (25°C, pH 8) [Methylophilus sp.]; 0.031 mM for Dichloromethane (25°C, pH 8) [Methylophilus sp.]; 0.039 mM for Iodoethane (25°C, pH 8) [Methylophilus sp.]; 0.053 mM for CH2ClF (25°C, pH 8) [Methylophilus sp.]; 0.33 mM for chloroethane (25°C, pH 8) [Methylophilus sp.]; 0.33 mM for Bromoethane (25°C, pH 8) [Methylophilus sp.]
kcat: 0.009 s-1 for CH2ClF (25°C, pH 8) [Methylophilus sp.]; 0.1 s-1 for chloroethane (25°C, pH 8) [Methylophilus sp.]; 0.14 s-1 for Bromomethane (25°C, pH 8) [Methylophilus sp.]; 0.15 s-1 for Iodoethane (25°C, pH 8) [Methylophilus sp.]; 1 s-1 for CH2BrCl (25°C, pH 8) [Methylophilus sp.]; 1.03 s-1 for CH2ClI (25°C, pH 8) [Methylophilus sp.]; 1.31 s-1 for Diiodomethane (25°C, pH 8) [Methylophilus sp.]; 1.51 s-1 for Dichloromethane (25°C, pH 8) [Methylophilus sp.]; 3.18 s-1 for Dibromomethane (25°C, pH 8) [Methylophilus sp.]
Purification: strain DM11 [Methylophilus sp.]

Nikolausz, M.; Nijenhuis, I.; Ziller, K.; Richnow, H.H.; Kastner, M. Stable carbon isotope fractionation during degradation of dichloromethane by methylotrophic bacteria (2006), Environ. Microbiol., 8, 156-164.
Organisms: Albibacter helveticus, Albibacter helveticus DM1, Hyphomicrobium denitrificans, Hyphomicrobium sp., Hyphomicrobium sp. GJ21, Hyphomicrobium sp. KDM2, Hyphomicrobium sp. KDM4, Methylophilus sp., Methylorhabdus multivorans, Methylorhabdus multivorans DM13, Methylorubrum extorquens
Protein: DM1 [Albibacter helveticus, Albibacter helveticus DM1]; DSM 1869 [Hyphomicrobium denitrificans]; dcmA (Q5W1E6) (dcmA (Q5W1E6): DM2; dcmA (Q5W1E6): GJ21; dcmA (Q5W1E6): KDM2; dcmA (Q5W1E6): KDM4) [Hyphomicrobium sp.]; dcmA (Q5W1E6) (GJ21) [Hyphomicrobium sp. GJ21]; dcmA (Q5W1E6) (KDM2) [Hyphomicrobium sp. KDM2]; dcmA (Q5W1E6) (KDM4) [Hyphomicrobium sp. KDM4]; dcmA (P43387) (DSM 6813 (DM11)) [Methylophilus sp.]; DM13 [Methylorhabdus multivorans, Methylorhabdus multivorans DM13]; dcmA (P21161) (DM4) [Methylorubrum extorquens]
Natural substrates and products: dichlormethane + H2O -> formaldehyde + chloride [Methylorubrum extorquens, Methylophilus sp., Hyphomicrobium denitrificans, Albibacter helveticus, Methylorhabdus multivorans, Hyphomicrobium sp., Methylorhabdus multivorans DM13, Albibacter helveticus DM1, Hyphomicrobium sp. GJ21, Hyphomicrobium sp. KDM2, Hyphomicrobium sp. KDM4]
Substrates and products: dichlormethane + H2O -> formaldehyde + chloride (30°C) [Methylorubrum extorquens, Methylophilus sp., Hyphomicrobium denitrificans, Albibacter helveticus, Methylorhabdus multivorans, Hyphomicrobium sp., Methylorhabdus multivorans DM13, Albibacter helveticus DM1, Hyphomicrobium sp. GJ21, Hyphomicrobium sp. KDM2, Hyphomicrobium sp. KDM4]
Cofactors: glutathione [Methylorubrum extorquens, Methylophilus sp., Hyphomicrobium denitrificans, Albibacter helveticus, Methylorhabdus multivorans, Hyphomicrobium sp.]
Names used: DCM dehalogenase [Methylorubrum extorquens, Methylophilus sp., Hyphomicrobium denitrificans, Albibacter helveticus, Methylorhabdus multivorans, Hyphomicrobium sp.]; dichloromethane dehalogenase [Methylorubrum extorquens, Methylophilus sp., Hyphomicrobium denitrificans, Albibacter helveticus, Methylorhabdus multivorans, Hyphomicrobium sp.]

Firsova, Y.E.; Doronina, N.V.; Trotsenko, Y.A. Physiological and biochemical analysis of the transformants of aerobic methylobacteria expressing the dcmA gene of dichloromethane dehalogenase (2004), Microbiology, 73, 24-29.
Organisms: Methylorubrum extorquens
Protein: dcmA (P21161) (DM4)
Natural substrates and products: dichloromethane + H2O -> formaldehyde + chloride
Substrates and products: dichloromethane + H2O -> formaldehyde + chloride (pH 7.2, 29°C)
Cofactors: glutathione
Cloning: expression in Escherichia coli, Methylobacterium dichloromethanicum and Methylobacterium extorquens
Names used: dichloromethane dehalogenase

Wu, S.J.; Zhang, L.L.; Wang, J.D.; Chen, J.M. Bacillus circulans WZ-12 - a newly discovered aerobic dichloromethane-degrading methylotrophic bacterium (2007), Appl. Microbiol. Biotechnol., 76, 1289-1296.
Organisms: Hyphomicrobium sp. DM2, Methylorubrum extorquens DM4, Niallia circulans, Niallia circulans WZ12, Methylobacterium sp., Methylobacterium sp. DM11
Protein: DM11 [Methylobacterium sp., Methylobacterium sp. DM11]
Natural substrates and products: dichloromethane + H2O -> formaldehyde + chloride [Niallia circulans, Methylobacterium sp., Hyphomicrobium sp. DM2, Methylorubrum extorquens DM4, Niallia circulans WZ12, Methylobacterium sp. DM11]
Cofactors: glutathione (strictly required) [Niallia circulans, Methylobacterium sp., Hyphomicrobium sp. DM2, Methylorubrum extorquens DM4]
kcat: 0.55 s-1 for Dichloromethane (pH 8.0 and 30°C) [Hyphomicrobium sp. DM2]; 0.87 s-1 for Dichloromethane (pH 8.0 and 30°C) [Methylorubrum extorquens DM4]; 3.28 s-1 for Dichloromethane (pH 8.0 and 30°C) [Methylobacterium sp.]; 3.3 s-1 for Dichloromethane (pH 8.0 and 30°C) [Niallia circulans]; 4.78 s-1 for Dichloromethane (pH 8.0 and 30°C) [Niallia circulans]
Specific activity: 14.36 µmol/min/mg (crude extract) [Niallia circulans]; 21.38 µmol/min/mg (after purification by (NH4)2SO4 salting out) [Niallia circulans]; 49.12 µmol/min/mg (after purification by Sephadex G-75 chromatography) [Niallia circulans]; 118.8 µmol/min/mg (after purification by anion exchange column) [Niallia circulans]
Molecular weight: 20000 Da (estimated by SDS-PAGE) [Niallia circulans]
Purification: purified to 8.27-fold with a yield of 34.83%, purified by ammonium sulfate fractionation, gel filtration chromatography and anion-exchange chromatography [Niallia circulans]
Names used: dichloromethane dehalogenase [Niallia circulans, Methylobacterium sp., Hyphomicrobium sp. DM2, Methylorubrum extorquens DM4]

Emanuelsson, M.; Osuna, M.; Ferreira Jorge, R.; Castro, P. Isolation of a Xanthobacter sp. degrading dichloromethane and characterization of the gene involved in the degradation (2009), Biodegradation, 20, 235-244.
Organisms: Xanthobacter sp., Xanthobacter sp. TM1
Natural substrates and products: dichloromethane + H2O -> formaldehyde + 2 Cl- [Xanthobacter sp., Xanthobacter sp. TM1]
Substrates and products: the strain is capable of completely mineralizing dichloromethane, chloroacetic acid, 2-chloroethanol, and 3-fluorobenzoate and also shows significant degradation activity towards 1,2-dichloroethane, 2-fluorobenzoate, 4-fluorobenzoate, 2-chlorobenzoate, and 4-chlorobenzoate. The strain does not show any activity for fluorobenzene, 4-fluorophenol or fluoroacetate [Xanthobacter sp., Xanthobacter sp. TM1]
Activators (+): glutathione [Xanthobacter sp.]
Inhibitors (-): Dichloromethane (an inhibitory effect with increasing dichloromethane concentrations is observed at concentrations higher than 400 mg/l) [Xanthobacter sp.]
Names used: dcmAa [Xanthobacter sp.]; dichloromethane dehalogenase [Xanthobacter sp.]

Wu, S.; Zhang, H.; Yu, X.; Chen, J. Identification and cloning of a gene encoding dichloromethane dehalogenase from a methylotrophic bacterium, Bacillus circulans WZ-12 CCTCC M 207006 (2009), Bioprocess Biosyst. Eng., 32, 845-852.
Organisms: Niallia circulans, Niallia circulans WZ-12 CCTCC M 207006
Protein: dcmA (B7TXX4) [Niallia circulans, Niallia circulans WZ-12 CCTCC M 207006]
Natural substrates and products: dichloromethane + H2O -> formaldehyde + 2 Cl- [Niallia circulans, Niallia circulans WZ-12 CCTCC M 207006]
Activators (+): glutathione [Niallia circulans]
KM: 0.47 mM for Dichloromethane [Niallia circulans]
Specific activity: 108.1 µmol/min/mg [Niallia circulans]
Subunits: monomer (1 * 33000) [Niallia circulans]
Molecular weight: 33000 Da (SDS-PAGE) [Niallia circulans]
pH optimum: 6.5 (30°C) [Niallia circulans]
pH range: 6-8.5 (30°C) [Niallia circulans]
Temperature optimum: 30 °C (pH 7.0) [Niallia circulans]
Temperature range: 20-40 °C (pH 7.0) [Niallia circulans]
pH stability: 6-7.5 (the enzyme retains more than 50% activity between pH 6.0 and 7.5 but the activity drops off markedly at a pH value above 7.5 or below 6.0) [Niallia circulans]
Thermal stability: 20-40 °C (more than 50% of the activity is observed between 25°C and 40°C) [Niallia circulans]
Cloning: expression in Escherichia coli BL21 (DE3) from a pET28b(+) expression system [Niallia circulans]
Purification: precipitation, Q-Sepharose Fast Flow column, hydroxylapatite column, Mono-Q GL5/5 column, 4°C [Niallia circulans]
Names used: DehalA [Niallia circulans]; dichloromethane dehalogenase [Niallia circulans]

Mueller, E.E.; Hourcade, E.; Louhichi-Jelail, Y.; Hammann, P.; Vuilleumier, S.; Bringel, F. Functional genomics of dichloromethane utilization in Methylobacterium extorquens DM4 (2011), Environ. Microbiol., 13, 2518-2535.
Organisms: Methylorubrum extorquens
Substrates and products: dichloromethane + H2O -> formaldehyde + chloride
Cofactors: glutathione
Localisation: cytoplasm
Names used: DCM dehalogenase; DcmA

Torgonskaya, M.L.; Doronina, N.V.; Hourcade, E.; Trotsenko, Y.A.; Vuilleumier, S. Chloride-associated adaptive response in aerobic methylotrophic dichloromethane-utilising bacteria (2011), J. Basic Microbiol., 51, 296-303.
Organisms: Albibacter helveticus, Albibacter helveticus DM6, Albibacter methylovorans, Albibacter methylovorans DM10, Methylorubrum extorquens
Substrates and products: dichloromethane + H2O -> formaldehyde + chloride [Methylorubrum extorquens, Albibacter helveticus, Albibacter methylovorans, Albibacter helveticus DM6, Albibacter methylovorans DM10]
Activators (+): nigericin [Methylorubrum extorquens, Albibacter helveticus]; valinomycin [Albibacter methylovorans]
Inhibitors (-): Sodium azide [Albibacter helveticus, Albibacter methylovorans, Methylorubrum extorquens]; [2-(3-chlorophenyl)hydrazinylidene]propanedinitrile [Albibacter helveticus, Albibacter methylovorans, Methylorubrum extorquens]
Expression: up-regulated (exposure of cultures growing with methanol to 100 mM NaCl stimulates dichloromethane-dependent induction of dichloromethane dehalogenase activity. However, induction of dichloromethane dehalogenase activity is observed only after addition of dichloromethane, demonstrating that increased salinity is not sufficient to elicit dichloromethane dehalogenase expression) [Methylorubrum extorquens, Albibacter helveticus, Albibacter methylovorans]
Names used: DCM dehalogenase [Methylorubrum extorquens, Albibacter helveticus, Albibacter methylovorans]

Firsova, Y.; Fedorov, D.; Trotsenko, Y. Analysis of the 3'-region of the dcmA gene of dichloromethane dehalogenase of Methylobacterium dichloromethanicum DM4 (2011), Microbiology, 80, 805-811.
Organisms: Methylorubrum extorquens
Protein: dcmA (P21161), Q50402, Q50403 (dcmA (P21161): gene dcmA or METDI2656; gene dcmA; Q50402: gene METDI2657; gene METDI2657; Q50403: gene METDI2658; gene METDI2658)
Source tissue: culture condition:dichloromethane-grown cell (expression of gene dcmA); culture condition:dichloromethane-grown cell (expression of gene METDI2657); culture condition:dichloromethane-grown cell (expression of gene METDI2658); culture condition:methanol-grown cell (expression of gene dcmA); culture condition:methanol-grown cell (expression of gene METDI2657); culture condition:methanol-grown cell (expression of gene METDI2658)
Variants: generation of a METDI2657 gene knockout mutant strain NOK353 from Methylobacterium dichloromethanicum wild-type strain DM4 using the mobilized suicide vector pK18mob, the mutant strain shows reduced growth on methanol compared to the wild-type enzyme
pH optimum: 7 (assay at)
Temperature optimum: 37 °C (assay at)
Cloning: cloning and sequencing of gene dcmA; cloning and sequencing of gene METDI2657 located in the 3'-region of the dcmA gene of DCM dehalogenase, RT-PCR expression analysis; cloning and sequencing of gene METDI2658, located in the 3'-region of the dcmA gene of DCM dehalogenase, RT-PCR expression analysis of the gene METDI2658
Names used: DCM dehalogenase

Yu, J.; Liu, Q.; Liu, L.; Chen, J. Cloning and characterization of dichloromethane dehalogenase from Methylobacterium rhodesianum for dichloromethane degradation (2017), Bioremediat. J., 21, 71-80 .
Organisms: Methylorubrum rhodesianum
Protein: A0A088MAR6
Substrates and products: dichloromethane + H2O -> formaldehyde + 2 Cl-
Subunits: x * 33058, calculated from sequence, x * 33000, SDS-PAGE
Temperature optimum: 40
pI: calculated from sequence 5.1
Cloning: expression in Escherichia coli
Purification: recombinant protein
Application: degradation enzyme activity in recombinant cells is 3 times higher than that in the wild-type Methylorubrum rhodesianum. Degradation efficiency of dichloromethane reaches 86.11% within 20 h and is highly associated with glutathione concentration Methylorubrum rhodesianum
KM (mM): 10.96 Dichloromethane pH 7.0, 40°C
pH Optimum: 7 8